Curated chemical-gene interactions, Comparative Toxicogenomics Database
Organism: Oryctolagus cuniculus

Effects on cell and tissue processes:
- the compound results in increased negative regulation of flagellated sperm motility, in Spermatozoa (PMID 8847449)

Compound: Glyphosate (MeSH D000097797)
